Menaquinone biosynthesis in Thermus thermophilus (strain ATCC 27634 / DSM 579 / HB8)

Class: Quinol/quinone metabolism

Member: Chorismate dehydratase, gene mqnA (TTHA0803), UniProt Q5SK49, EC 4.2.1.151
  chorismate = 3-[(1-carboxyvinyl)-oxy]benzoate + H2O [RHEA:40051] PMID:24083939
  Function: Catalyzes the dehydration of chorismate into 3-[(1-carboxyvinyl)oxy]benzoate, a step in the biosynthesis of menaquinone (MK, vitamin K2).
  Evidence for the pathway: experimental (PMID:24083939)
Member: Futalosine hydrolase, gene mqnB (TTHA0556), UniProt Q5SKT7, EC 3.2.2.26
  futalosine + H2O = dehypoxanthine futalosine + hypoxanthine [RHEA:25904] PMID:18801996, PMID:19420717
  Regulation: No enhancing of inhibitory effects are observed with divalent metal ions. Slightly inhibited by hypoxanthine.
  Evidence for the pathway: experimental (PMID:19420717)
Member: 1,4-dihydroxy-6-naphtoate synthase, gene mqnD (TTHA1568), UniProt Q5SI12, EC 4.1.99.29
  cyclic dehypoxanthinylfutalosinate = 1,4-dihydroxy-6-naphthoate + dihydroxyacetone [RHEA:33087] PMID:18801996
  Function: Catalyzes the conversion of cyclic dehypoxanthine futalosine (cyclic DHFL) into 1,4-dihydroxy-6-naphthoate, a step in the biosynthesis of menaquinone (MK, vitamin K2).
  Evidence for the pathway: experimental (PMID:18801996)
Member: Aminodeoxyfutalosine synthase, gene mqnE (TTHA0804), UniProt Q5SK48, EC 2.5.1.120
  3-[(1-carboxyvinyl)-oxy]benzoate + S-adenosyl-L-methionine + H2O = 6-amino-6-deoxyfutalosine + hydrogencarbonate + L-methionine + H(+) [RHEA:33075] PMID:24083939
  Cofactors: [4Fe-4S] cluster
  Evidence for the pathway: experimental (PMID:24083939)
